Possible Homo sapiens genes, matched automatically to the figure's text: CREB1, CREB3, CREB5, CREB3L1, CREB3L2, CREB3L3, CREB3L4, CREM, ATF1, ATF2, PRKAR1A, PRKAR1B, PRKAR2A, PRKAR2B, PRKACA, PRKACB, PRKACG, PDE4A, PDE4B, PDE4C, PDE4D, NFKB1, APRT, MFAP1

Caption: Schematic representation of the molecular mechanism of action of apremilast and the possible effects on cardiovascular system. The inhibition of phosphodiesterase 4 (PDE4) by apremilast increases intracellular levels of cAMP leading to activation of protein kinase A (PKA). This enzyme induces cAMP responsive element binding protein (CREB) phosphorylation which subsequently induces release of anti-inflammatory cytokines. Moreover, PKA inhibits the nuclear factor kappa B (NF-κB) pathway, resulting in the suppression of major pro-inflammatory cytokines. Apremilast improves oxidized low-density lipoprotein (LDL)-induced endothelial dysfunction via the rescue of Krüppel like factor-6 expression and presents beneficial metabolic effects, suggesting a potential role for apremilast in the improvement of cardiovascular function.
Paper: Apremilast Improves Endothelial Glycocalyx Integrity, Vascular and Left Ventricular Myocardial Function in Psoriasis. Ignatios Ikonomidis, et al. Pharmaceuticals (Basel). 2022 Feb;15(2):172. PMC8876564, F2
Pathway figure: Apremilast Improves Endothelial Glycocalyx Integrity, Vascular and Left Ventricular Myocardial Function in Psoriasis
